Pathway: NAD(+) biosynthesis
Organism: Burkholderia lata (strain ATCC 17760 / DSM 23089 / LMG 22485 / NCIMB 9086 / R18194 / 383)

Class: Cofactor biosynthesis

Sub-pathway: deamido-NAD(+) from nicotinate D-ribonucleotide
Step 1 of 1: Probable nicotinate-nucleotide adenylyltransferase, gene nadD (Bcep18194_A5624), UniProt Q39E98, EC 2.7.7.18
  nicotinate beta-D-ribonucleotide + ATP + H(+) = deamido-NAD(+) + diphosphate [RHEA:22860]
  Function: Catalyzes the reversible adenylation of nicotinate mononucleotide (NaMN) to nicotinic acid adenine dinucleotide (NaAD).
  Evidence for the pathway: by sequence model

Sub-pathway: NAD(+) from deamido-NAD(+) (ammonia route)
Step 1 of 1: NH(3)-dependent NAD(+) synthetase, gene nadE (Bcep18194_B0372), UniProt Q39AM3, EC 6.3.1.5
  deamido-NAD(+) + NH4(+) + ATP = AMP + diphosphate + NAD(+) + H(+) [RHEA:21188]
  Function: Catalyzes the ATP-dependent amidation of deamido-NAD to form NAD. Uses ammonia as a nitrogen source.
  Evidence for the pathway: by sequence model

Sub-pathway: iminoaspartate from L-aspartate (dehydrogenase route)
Step 1 of 1: L-aspartate dehydrogenase, gene nadX (Bcep18194_B1112), UniProt Q397Y5, EC 1.4.1.21
  L-aspartate + NADP(+) + H2O = oxaloacetate + NH4(+) + NADPH + H(+) [RHEA:11784]
  L-aspartate + NAD(+) + H2O = oxaloacetate + NH4(+) + NADH + H(+) [RHEA:11788]
  Function: Specifically catalyzes the NAD or NADP-dependent dehydrogenation of L-aspartate to iminoaspartate.
  Evidence for the pathway: by sequence model

Sub-pathway: quinolinate from L-kynurenine
Step 3 of 3: 3-hydroxyanthranilate 3,4-dioxygenase, gene nbaC (Bcep18194_C7641), UniProt Q39LI1, EC 1.13.11.6
  3-hydroxyanthranilate + O2 = (2Z,4Z)-2-amino-3-carboxymuconate 6-semialdehyde [RHEA:17953]
  Cofactors: Fe(2+)
  Evidence for the pathway: by sequence model

Sub-pathway: quinolinate from iminoaspartate
Step 1 of 1: Quinolinate synthase, gene nadA (Bcep18194_A5838), UniProt Q39DN4, EC 2.5.1.72
  iminosuccinate + dihydroxyacetone phosphate => quinolinate + phosphate + 2 H2O + H(+) [RHEA:25888]
  Cofactors: [4Fe-4S] cluster
  Location: Cytoplasm
  Function: Catalyzes the condensation of iminoaspartate with dihydroxyacetone phosphate to form quinolinate.
  Evidence for the pathway: by sequence model
